# Metaxalone
KEGG compound C07934

Properties
  Formula: C12H15NO3
  Exact mass: 221.1052
  Mol weight: 221.25

Comment
  Same as: D00773

Cross-references
  CAS: 1665-48-1
  PubChem: 10136
  ChEBI: 6797
  NIKKAJI: J7.549C
